Sec24a: innate immunity interactions
Curated in InnateDB. Organism: Mus musculus.

Eed physically associates with Sec24a (physical association). coimmunoprecipitation, stem cell, embryo, PMID 24457600